Organism: Streptococcus pneumoniae (strain ATCC 700669 / Spain 23F-1)

Member: Thymidylate synthase, gene thyA (SPN23F06050), UniProt B8ZMQ1, EC 2.1.1.45
  dUMP + (6R)-5,10-methylene-5,6,7,8-tetrahydrofolate = 7,8-dihydrofolate + dTMP [RHEA:12104]
  Location: Cytoplasm
  Function: Catalyzes the reductive methylation of 2'-deoxyuridine-5'-monophosphate (dUMP) to 2'-deoxythymidine-5'-monophosphate (dTMP) while utilizing 5,10-methylenetetrahydrofolate (mTHF) as the methyl donor and reductant in the reaction, yielding dihydrofolate (DHF) as a by-product. This enzymatic reaction provides an intracellular de novo source of dTMP, an essential precursor for DNA biosynthesis.
  Evidence for the pathway: by sequence model

Pathway: dTTP biosynthesis (pyrimidine metabolism) in Streptococcus pneumoniae (strain ATCC 700669 / Spain 23F-1).
